# AGFG1
Organism: Homo sapiens
Identifier: P52594
Protein name: Arf-GAP domain and FG repeat-containing protein 1

Regulation collected from pathway and interaction resources:
1. Signalling regulators without a cited paper, each activates AGFG1: BIRC2, CYLD, EIF2AK1, EIF2AK2, ERBIN, HSP90AA1, SLC25A32, SLC39A3, SQSTM1, TMPO, TNFRSF10B, USP16, USP21 [KEGG]
2. Signalling regulators without a cited paper, each inhibits AGFG1: CASP8 [KEGG]
3. FOXP3 (Forkhead box protein P3) regulates transcription of AGFG1 [HTRIdb; PMID 20554955]
4. STAT1 (Signal transducer and activator of transcription 1-alpha/beta) regulates transcription of AGFG1 [ARACNe-GTEx, KEGG, PAZAR, DoRothEA confidence D; PMID 17558387]
5. hsa-miR-370-3p targets the mRNA of AGFG1 [miRTarBase; PMID 31703640]
6. Binding partners, no direction known: APC [SPIKE; PMID 20936779]; EPS15 [BioGRID, HINT, HPRD, IntAct, LMPID, SPIKE; PMID 11062555, 10613896, 9303539, 9446614, 9721102, 17145710]; EPS15L1 [HPRD, LMPID; PMID 10613896, 9446614]; VAMP7 [HPRD, IntAct, Lit-BM-17, SPIKE; PMID 18775314]

Intercellular roles and location: intracellular
NetPath pathways: Thymic stromal lymphopoietin (TSLP)